CaSR-mediated autophagy in cardiac remodeling
Research progress on cellular behavior of CaSR in cardiovascular diseases. Xinyu Liu, et al. Front Immunol. 2025;16(NA). PMC12588855, F3

The role of CaSR-mediated autophagy in cardiac remodeling. The activation of CaSR promotes the autophagy process in cardiac fibroblasts, and autophagy further aggravates myocardial fibrosis. AngII can enhance the expression of CaSR and, by activating the Raf/MEK/ERK pathway, upregulates autophagy-related proteins (such as LC3B, P62). After MI, CaSR in macrophages further drives autophagy and activation of the inflammatory body through inhibiting the CaMKKβ-AMPK-mTOR pathway, thereby exacerbating ventricular remodeling. Calhex 231, as an antagonist of CaSR, can inhibit autophagy and alleviate inflammation, fibrosis, and hypertrophy

Automatic matches of the figure's words to Homo sapiens gene names (unchecked): ZHX2, ARAF, BRAF, RAF1, MAP2K7, MAP2K1, MAP2K2, EPHB2, MAPK1, MAPK3, ANGPT2, VPS51, GTF2H1, SQSTM1, KHDRBS1, NUP62, DCTN4, CASR
